# aclacinomycin N:oxygen oxidoreductase
KEGG reaction R09334

## Equation
Aclacinomycin N + Oxygen <=> Aclacinomycin A + Hydrogen peroxide

## Compounds
- Oxygen (C00007, O2)
- Hydrogen peroxide (C00027, H2O2)
- Aclacinomycin N (C18637, C42H55NO15)
- Aclacinomycin A (C18638, C42H53NO15)

## Substrate-product pairs
- Aclacinomycin N / Aclacinomycin A (RC00154)
- Oxygen / Hydrogen peroxide (RC02755)

## Pathways
- Biosynthesis of type II polyketide products (map01057)
- Biosynthesis of secondary metabolites (map01110)

## Enzymes
- aclacinomycin-N oxidase (EC 1.1.3.45)

## Orthologs
- aclacinomycin-N/aclacinomycin-A oxidase (aknOx, K15949)

## Cross-references
- RHEA: 37426
